Biosynthesis of eupenifeldin in Phoma sp.

Organism: Phoma sp. (NCBI taxon 1707701)
Biosynthetic class: other
Locus: MK400120.1
Annotation: completeness unknown, quality questionable, entry retired (Duplicate of BGC0001976).

Compounds
- eupenifeldin: C33H40O7, 548.2774 Da; SMILES CC1=C2CC3CC(C4(C(CC5=C(C=C(C(=O)C=C5O4)O)C)CC(/C=C/CC3(OC2=CC(=O)C(=C1)O)C)(C)C)C)O; database ids pubchem:135612713

Genes, in cluster order
- eupC (QCO93106.1; 313 aa, - strand): iron-dependent oxygenase. predicted role: biosynthetic, additional; domains 2OG-FeII_Oxy
- eupG (QCO93107.1; 278 aa, - strand): short-chain dehydrogenase/reductase. predicted role: biosynthetic, additional; domain order PKS_KR
- eupM (QCO93108.1; 283 aa, - strand): monocarboxylate transporter. predicted role: transport
- eupB (QCO93109.1; 446 aa, - strand): monooxygenase. predicted role: other
- eupA (QCO93110.1; 2682 aa, + strand): polyketide synthase. predicted role: biosynthetic; domain order SAT - PKS_KS(Iterative-KS) - PKS_AT - PP-binding - cMT - NAD_binding_4
- eupF (QCO93111.1; 352 aa, - strand): hypothetical protein
- eupE (QCO93112.1; 379 aa, + strand): humulene synthase
- eupR (QCO93113.1; 378 aa, - strand): transcription factor
- eupH (QCO93114.1; 430 aa, + strand): oxidoreductase. predicted role: other
- eupD (QCO93115.1; 285 aa, + strand): Cytochrome P450 monooxygenase. predicted role: biosynthetic, additional; domains p450
- eupT (QCO93116.1; 1430 aa, - strand): ABC transporter. predicted role: transport

References: PMID 30980906

See also: BGC0001976